Caption: Diagram of BA action in targeting pathways involved in cell apoptosis and death.
Paper: Systemic Revealing Pharmacological Signalling Pathway Networks in the Hippocampus of Ischaemia-Reperfusion Mice Treated with Baicalin. Haixia Li, et al. Evid Based Complement Alternat Med. 2013;2013:630723. PMC3870072, Figure 2
Pathway figure: Diagram of BA action in targeting pathways involved in cell apoptosis and death
